Usp18 (MGI:MGI:1344364)
GO-CAM causal activity model. Organism: Mus musculus.

Annotated activities:
- Usp18 has ISG15-specific peptidase activity [mutant phenotype: PMID 16139798]
- Usp18 acts causally upstream of or within response to bacterium [expression pattern: PMID 23012479]